speckle-type POZ protein
KEGG ortholog K10523
Symbol: SPOP

[Pathways]
* Hedgehog signaling pathway (map04340)
* Hedgehog signaling pathway - fly (map04341)

[Diseases]
* Neurodevelopmental disorder with defects of ubiquitin-proteasome system (H02715)

[Functional classification]
* KEGG Orthology (KO) > Brite Hierarchies > Protein families: genetic information processing > Ubiquitin system
* Ubiquitin system > Ubiquitin ligases (E3) > Multi subunit type E3 > Cul3 complex > Adoptor and target recognizing subunit (BTB)

[Genes in model organisms]
* Homo sapiens (human): SPOPL, SPOP
* Mus musculus (house mouse): Tdpoz7, Spopfm2, Spop, Tdpoz3, Tdpoz4, Tdpoz5, Spopl
* Drosophila melanogaster (fruit fly): rdx
* Caenorhabditis elegans (nematode): spop-1
* Arabidopsis thaliana (thale cress): AT1G01640, AT1G21780, AT1G55760, AT2G05330, BPM3, AT2G40440, AT2G40450, BPM4, BPM2, BPM6, AT3G56230, AT4G04090, AT4G08455, BPM1, BPM5, AT5G48510
* Rattus norvegicus (rat): Spop, Spopl
* Danio rerio (zebrafish): spop, spopla, spoplb
* Oryza sativa japonica (Japanese rice): 107275276, 107275365, 107275434, 107275448, 107275493, 107275510, 107275583, 107275830, 107275893, 107276058, 107276162, 107276392, 107276396, 107276780, 107276908, 107277132, 107277148, 107277918, 107278205, 107278563, 107278817, 107279091, 107279092, 107279093, 107279094, 107279098, 107279153, 107279175, 107279403, 107279409, 107280666, 107281887, 107281888, 107281939, 107281952, 112936341, 112936578, 112936580, 112936870, 112938582, 136351220, 136351223, 136351277, 136351360, 136351361, 136351607, 136353602, 136353770, 4334388, 4335884, 4337063, 4340657, 4342170, 4342491, 4342863, 4344139, 4344432, 4344580, 4344979, 4344980, 4344981, 4344984, 4345529, 4345530, 4345923, 4348663, 4348664, 4348665, 4348666, 4348669, 4348671, 4348673, 4348674, 4348679, 4348681, 4348684, 4348685, 4348686, 4348704, 4349583, 4350951, 4351297, 9266852, 9267736, 9267886, 9268219, 9270206, 9271904, 9272346

[References]
* Kwon JE et al. BTB domain-containing speckle-type POZ protein (SPOP) serves as an adaptor of Daxx for ubiquitination by Cul3-based ubiquitin ligase. J Biol Chem 281:12664-72 (2006) doi:10.1074/jbc.M600204200
* Zhuang M et al. Structures of SPOP-substrate complexes: insights into molecular architectures of BTB-Cul3 ubiquitin ligases. Mol Cell 36:39-50 (2009) doi:10.1016/j.molcel.2009.09.022
* Weber H et al. Arabidopsis AtCUL3a and AtCUL3b form complexes with members of the BTB/POZ-MATH protein family. Plant Physiol 137:83-93 (2005) doi:10.1104/pp.104.052654
